OptFlux repository model iCyh755: Alanine, aspartate and glutamate metabolism
Organism: an organism that the file does not name
17 reactions and 18 genes.
The model file names no subsystems; reactions are grouped by the subsystem or pathway that their identifiers have in BiGG, VMH, KEGG or MetaCyc, so a group may be only a fragment of its pathway.

1. L-Alanine:NAD+ oxidoreductase (deaminating), EC 1.4.1.1
   H2O + NAD + L-Alanine ⇌ NH3 + NADH + Pyruvate + H+  (cytosol)
   Genes: Cyan8802_1635

2. L-Alanine:glyoxylate aminotransferase, EC 2.6.1.44
   L-Alanine + Glyoxalate ⇌ Pyruvate + Glycine  (cytosol)
   Genes: Cyan8802_3847

3. 1-pyrroline-5-carboxylate dehydrogenase, EC 1.5.1.12
   2 H2O + NAD + 1-Pyrroline-5-carboxylate → L-Glutamate + NADH + H+  (cytosol)
   Genes: Cyan8802_0114

4. L-Aspartate:2-oxoglutarate aminotransferase, EC 2.6.1.1
   2-Oxoglutarate + L-Aspartate ⇌ L-Glutamate + Oxaloacetate  (cytosol)
   Genes: Cyan8802_1225 or Cyan8802_2382

5. L-Glutamate:ammonia ligase (ADP-forming), EC 6.3.1.2
   L-Glutamate + NH3 + ATP → H+ + ADP + Phosphate + L-Glutamine  (cytosol)
   Genes: Cyan8802_0837

6. L-Glutamine:D-fructose-6-phosphate aminotransferase (hexose, EC 2.6.1.16
   L-Glutamine + D-fructose-6-phosphate → L-Glutamate + D-Glucosamine phosphate  (cytosol)
   Genes: Cyan8802_3995

7. L-Glutamate:NADP+ oxidoreductase (deaminating), EC 1.4.1.4
   L-Glutamate + H2O + NADP ⇌ 2-Oxoglutarate + NH3 + H+ + NADPH  (cytosol)
   Genes: Cyan8802_0779

8. L-Glutamate 1-carboxy-lyase, EC 4.1.1.19
   L-Glutamate + H+ → CO2 + GABA  (cytosol)
   Genes: Cyan8802_1677

9. glutaminase, EC 3.5.1.2
   H2O + L-Glutamine → L-Glutamate + NH3  (cytosol)
   Genes: Cyan8802_1461 or Cyan8802_2670

10. L-aspartate:L-glutamine amido-ligase (AMP-forming), EC 6.3.5.4
   L-Aspartate + H2O + ATP + L-Glutamine → L-Glutamate + H+ + PPi + AMP + L-Asparagine  (cytosol)

11. L-asparaginase, EC 3.5.1.1
   H2O + L-Asparagine → L-Aspartate + NH3  (cytosol)
   Genes: Cyan8802_3000 or Cyan8802_2524

12. L-Aspartic acid:oxygen oxidoreductase (deaminating), EC 1.4.3.16
   L-Aspartate + H2O + O2 → Oxaloacetate + NH3 + H2O2  (cytosol)
   Genes: Cyan8802_0723

13. L-Citrulline:L-aspartate ligase (AMP-forming), EC 6.3.4.5
   L-Aspartate + ATP + Citrulline → H+ + PPi + AMP + L-Argininosuccinate  (cytosol)
   Genes: Cyan8802_4448

14. N-(L-Argininosuccinate) arginie-lyase, EC 4.3.2.1
   L-Argininosuccinate ⇌ L-Arginine + Fumarate  (cytosol)
   Genes: Cyan8802_3714

15. N-Acetyl-L-aspartate amidohydrolase, EC 3.5.1.15
   H2O + N-Acetyl-L-aspartate ⇌ L-Aspartate + Acetate  (cytosol)
   Genes: Cyan8802_0370

16. 1-pyrroline-5-carboxylate dehydrogenase (NADP), EC 1.5.1.12
   2 H2O + NADP + 1-Pyrroline-5-carboxylate → L-Glutamate + H+ + NADPH  (cytosol)
   Genes: Cyan8802_0114

17. Succinate-semialdehyde:NADP+ oxidoreductase, EC 1.2.1.16
   H2O + NADP + 4-Oxobutanoate → 2 H+ + NADPH + Succinate  (cytosol)
   Genes: Cyan8802_4209